Automatic matches of the figure's words to Homo sapiens gene names (unchecked): AGO1, AGO2

Caption: Canonical pathway of miRNA biogenesis. In the nucleous pri-miRNA is produced by poly-II or III then cleaved by Drosh/DGCR8 microprocessor complex resulting in a stem loop pre-miRNA. Pre-miRNA is then expeled to the cytoplasm by Exp-5/RAN-GTP and Dicer along with the transactivating response RNA binding protein (TRBP) cleaves the stem loop structure to a double stranded mature miRNA. Where the guide strand of miRNA along Ago2 protein are loaded into the RISC guiding it to its functional destination, whereas the passenger strand is reported to be either degraded or may hold functional roles in regulating miRNAs homeostasis.
Paper: Micro-Ribonucleic Acid and Carcinogenesis: Breast Cancer as an Example. Manal Al-Khanbashi, et al. Oncol Rev. 2015 Feb 10;9(1):279. PMC4698594, F2
Pathway figure: Canonical pathway of miRNA biogenesis
